MNXR182177: n-alkanal:NAD(P)+ 2-oxidoreductase

Reaction: NADH + (E)-hex-2-enal + H(+) = hexanal + NAD(+)
Mass and charge balanced.
Compounds:
- NADH (MNXM10; chebi:57945), C21H27N7O14P2, charge -2, SMILES NC(=O)C1=CN([C@@H]2O[C@H](COP(=O)([O-])OP(=O)([O-])OC[C@H]3O[C@@H](N4C=NC5=C4N=CN=C5N)[C@H](O)[C@@H]3O)[C@@H](O)[C@H]2O)C=CC1
- (E)-hex-2-enal (MNXM1369480; chebi:28913), C6H10O, charge 0, SMILES CCC/C=C/C=O
- H(+) (MNXM1; mnx:PROTON), H, charge 1, SMILES [H+]
- hexanal (MNXM8718; chebi:88528), C6H12O, charge 0, SMILES CCCCCC=O
- NAD(+) (MNXM8; chebi:57540), C21H26N7O14P2, charge -1, SMILES NC(=O)C1=CC=C[N+]([C@@H]2O[C@H](COP(=O)([O-])OP(=O)([O-])OC[C@H]3O[C@@H](N4C=NC5=C4N=CN=C5N)[C@H](O)[C@@H]3O)[C@@H](O)[C@H]2O)=C1
EC numbers: 1.3.1.74 (2-alkenal reductase [NAD(P)(+)])

The same reaction in each source database:
- ModelSEED rxn37090 (n-alkanal:NAD(P)+ 2-oxidoreductase; 2-alkenal reductase; NAD(P)H-dependent alkenal/one oxidoreductase; NADPH:2-alkenal alpha,beta-hydrogenase; RXN-11696.c.metaexp.HEXANAL_NAD_NADH_TRANS-2-HEXENAL): NAD + hexanal = NADH + H+ + Leaf aldehyde
